Cholesterol metabolism in Cavia porcellus (Guinea pig)

Class: Steroid metabolism

Member: Cytochrome P450 1A2, gene CYP1A2, UniProt Q64391, EC 1.14.14.1, 4.2.1.152
  an organic molecule + reduced [NADPH--hemoprotein reductase] + O2 => an alcohol + oxidized [NADPH--hemoprotein reductase] + H2O + H(+) [RHEA:17149]
  17beta-estradiol + reduced [NADPH--hemoprotein reductase] + O2 => 2-hydroxy-17beta-estradiol + oxidized [NADPH--hemoprotein reductase] + H2O + H(+) [RHEA:47212]
  17beta-estradiol + reduced [NADPH--hemoprotein reductase] + O2 => 4-hydroxy-17beta-estradiol + oxidized [NADPH--hemoprotein reductase] + H2O + H(+) [RHEA:47280]
  estrone + reduced [NADPH--hemoprotein reductase] + O2 => 2-hydroxyestrone + oxidized [NADPH--hemoprotein reductase] + H2O + H(+) [RHEA:47208]
  estrone + reduced [NADPH--hemoprotein reductase] + O2 => 4-hydroxyestrone + oxidized [NADPH--hemoprotein reductase] + H2O + H(+) [RHEA:47292]
  cholesterol + reduced [NADPH--hemoprotein reductase] + O2 => 25-hydroxycholesterol + oxidized [NADPH--hemoprotein reductase] + H2O + H(+) [RHEA:50256]
  all-trans-retinol + reduced [NADPH--hemoprotein reductase] + O2 => all-trans-retinal + oxidized [NADPH--hemoprotein reductase] + 2 H2O + H(+) [RHEA:42092]
  all-trans-retinal + reduced [NADPH--hemoprotein reductase] + O2 => all-trans-retinoate + oxidized [NADPH--hemoprotein reductase] + H2O + 2 H(+) [RHEA:42088]
  (5Z,8Z,11Z,14Z)-eicosatetraenoate + reduced [NADPH--hemoprotein reductase] + O2 => (14R,15S)-epoxy-(5Z,8Z,11Z)-eicosatrienoate + oxidized [NADPH--hemoprotein reductase] + H2O + H(+) [RHEA:49860]
  (5Z,8Z,11Z,14Z)-eicosatetraenoate + reduced [NADPH--hemoprotein reductase] + O2 => (14S,15R)-epoxy-(5Z,8Z,11Z)-eicosatrienoate + oxidized [NADPH--hemoprotein reductase] + H2O + H(+) [RHEA:49856]
  (5Z,8Z,11Z,14Z,17Z)-eicosapentaenoate + reduced [NADPH--hemoprotein reductase] + O2 => (17R,18S)-epoxy-(5Z,8Z,11Z,14Z)-eicosatetraenoate + oxidized [NADPH--hemoprotein reductase] + H2O + H(+) [RHEA:39779]
  (4Z,7Z,10Z,13Z,16Z,19Z)-docosahexaenoate + reduced [NADPH--hemoprotein reductase] + O2 => (19R,20S)-epoxy-(4Z,7Z,10Z,13Z,16Z)-docosapentaenoate + oxidized [NADPH--hemoprotein reductase] + H2O + H(+) [RHEA:52120]
  (5S)-hydroperoxy-(6E,8Z,11Z,14Z)-eicosatetraenoate => 5-oxo-(6E,8Z,11Z,14Z)-eicosatetraenoate + H2O [RHEA:48632]
  (12S)-hydroperoxy-(5Z,8Z,10E,14Z)-eicosatetraenoate => 12-oxo-(5Z,8Z,10E,14Z)-eicosatetraenoate + H2O [RHEA:37947]
  (15S)-hydroperoxy-(5Z,8Z,11Z,13E)-eicosatetraenoate => 15-oxo-(5Z,8Z,11Z,13E)-eicosatetraenoate + H2O [RHEA:48636]
  (13S)-hydroperoxy-(9Z,11E)-octadecadienoate => 13-oxo-(9Z,11E)-octadecadienoate + H2O [RHEA:48716]
  (5Z,8Z,11Z,14Z)-eicosatetraenoate + reduced [NADPH--hemoprotein reductase] + O2 => 13-hydroxy-(5Z,8Z,11Z,14Z)-eicosatetraenoate + oxidized [NADPH--hemoprotein reductase] + H2O + H(+) [RHEA:52292]
  (5Z,8Z,11Z,14Z)-eicosatetraenoate + reduced [NADPH--hemoprotein reductase] + O2 => 19-hydroxy-(5Z,8Z,11Z,14Z)-eicosatetraenoate + oxidized [NADPH--hemoprotein reductase] + H2O + H(+) [RHEA:39759]
  (9Z,12Z)-octadecadienoate + reduced [NADPH--hemoprotein reductase] + O2 => 11-hydroxy-(9Z,12Z)-octadecadienoate + oxidized [NADPH--hemoprotein reductase] + H2O + H(+) [RHEA:52284]
  Cofactors: heme
  Location: Endoplasmic reticulum membrane; Peripheral membrane protein. Microsome membrane; Peripheral membrane protein
  Function: A cytochrome P450 monooxygenase involved in the metabolism of various endogenous substrates, including fatty acids, steroid hormones and vitamins. Mechanistically, uses molecular oxygen inserting one oxygen atom into a substrate, and reducing the second into a water molecule, with two electrons provided by NADPH via cytochrome P450 reductase (NADPH--hemoprotein reductase). Catalyzes the hydroxylation of carbon-hydrogen bonds. Exhibits high catalytic activity for the formation of hydroxyestrogens from estrone (E1) and 17beta-estradiol (E2), namely 2-hydroxy E1 and E2. Metabolizes cholesterol toward 25-hydroxycholesterol, a physiological regulator of cellular cholesterol homeostasis. May act as a major enzyme for all-trans retinoic acid biosynthesis in the liver. Catalyzes two successive oxidative transformation of all-trans retinol to all-trans retinal and then to the active form all-trans retinoic acid. Primarily catalyzes stereoselective epoxidation of the last double bond of polyunsaturated fatty acids (PUFA), displaying a strong preference for the (R,S) stereoisomer. Catalyzes bisallylic hydroxylation and omega-1 hydroxylation of PUFA. May also participate in eicosanoids metabolism by converting hydroperoxide species into oxo metabolites (lipoxygenase-like reaction, NADPH-independent). Plays a role in the oxidative metabolism of xenobiotics. Catalyzes the N-hydroxylation of heterocyclic amines and the O-deethylation of phenacetin. Metabolizes caffeine via N3-demethylation.
  Evidence for the pathway: by similarity
